Kinetic measurements of one enzymatic reaction
Homo sapiens: inositol-polyphosphate multikinase (EC 2.7.1.151), IPMK (Q8NFU5). Source: On the contribution of stereochemistry to human ITPK1 specificity: Ins(1,4,5,6)P4 is not a physiologic substrate (PMID 16376887).
  forward direction; rate law Michaelis-Menten; recombinant; pH 7.2, 37 °C; concentration(ATP) 5e-06 M, concentration(1D-myo-Inositol 1,4,5,6-tetrakisphosphate) 5e-08 to 1.8e-06 M, Km(1D-myo-Inositol 1,4,5,6-tetrakisphosphate) 1.8e-07 M, concentration(unknown compound) 0.00053 mg/ml

Reaction: ATP + 1D-myo-Inositol 1,4,5,6-tetrakisphosphate <-> ADP + 1D-myo-Inositol pentakisphosphate (SABIO-RK)